Gpr88: innate immunity interactions
Curated in InnateDB. Organism: Mus musculus.

Gpr88 interacts with Irf8 (physical association; Gpr88 dna). chromatin immunoprecipitation array, macrophage, ascites, PMID 21731497